5-FCL-like protein (SEED subsystem)

Functional roles, each with the reactions it catalyses.

Anaerobic dehydrogenases, typically selenocysteine-containing
  NAD + Formate <=> NADH + CO2 (rxn00371)
5,10-methylenetetrahydrofolate reductase (EC 1.5.1.20)
  NADP + 5-Methyltetrahydrofolate <=> NADPH + H+ + 5-10-Methylenetetrahydrofolate (rxn00910)
  NAD + 5-Methyltetrahydrofolate <=> NADH + H+ + 5-10-Methylenetetrahydrofolate (rxn04954)
Serine hydroxymethyltransferase (EC 2.1.2.1)
  H2O + Glycine + 5-10-Methylenetetrahydrofolate <=> L-Serine + Tetrahydrofolate (rxn00692)
Formate--tetrahydrofolate ligase (EC 6.3.4.3)
  ATP + Formate + Tetrahydrofolate <=> ADP + Phosphate + 10-Formyltetrahydrofolate (rxn00690)
  H2O + 5-10-Methenyltetrahydrofolate <=> H+ + 10-Formyltetrahydrofolate (rxn01211)
Formyltetrahydrofolate deformylase (EC 3.5.1.10)
  H2O + 10-Formyltetrahydrofolate => Formate + H+ + Tetrahydrofolate (rxn00691)
5-formyltetrahydrofolate cyclo-ligase (EC 6.3.3.2)
  ATP + 5-Formyltetrahydrofolate => ADP + Phosphate + 5-10-Methenyltetrahydrofolate (rxn01653)
Formiminotetrahydrofolate cyclodeaminase (EC 4.3.1.4)
  NH3 + 5-10-Methenyltetrahydrofolate => 2 H+ + 5-Formiminotetrahydrofolate (rxn01654)

Class: Cofactors, Vitamins, Prosthetic Groups, Pigments > Folate and pterines